2-Acyl-sn-glycero-3-phospho-1D-myo-inositol
KEGG compound C22400

Properties:
  Formula: C10H18O12PR

Reactions:
  1-Phosphatidyl-D-myo-inositol + H2O <=> 2-Acyl-sn-glycero-3-phospho-1D-myo-inositol + Fatty acid (R12795, EC 3.1.1.118)

Classification:
  Lipids > GP  Glycerophospholipids > GP06 Glycerophosphoinositols > GP0605 Monoacylglycerophosphoinositols

Comment:
  Generic compound in reaction hierarchy

Cross-references:
  PubChem: 497619760
